Nogales2020 - Genome-scale metabolic network of Pseudomonas putida (iJN1462) (BioModels BIOMD0000001093): genome-scale metabolic model of Pseudomonas putida
Publication: PMID 31657101
iJN1462 (i) incorporates several hundred additional genes and associated reactions resulting in new predictive capabilities, including new nutrients supporting growth; (ii) was validated by in vivo growth screens that included previously untested carbon (48) and nitrogen (41) sources; (iii) yielded gene essentiality predictions showing large accuracy when compared with a knock-out library and Bar-seq data; and (iv) allowed mapping of its network to 82 P. putida sequenced strains revealing functional core that reflect the large metabolic versatility of this species, including aromatic compounds derived from lignin.

The model has 2927 reactions, 2153 metabolites and 1462 genes. Metabolites by compartment: cytosol 1339, periplasm 465, extracellular space 349.
The model assigns no subsystems; reactions are grouped by the KEGG pathway of their KEGG reaction, so a group may be only a fragment of its pathway.

Subsystems (reactions, genes):
- Reactions with no subsystem: 1055, 483
- Transport reactions: 826, 461
- Exchange and demand reactions: 381, 0
- Purine metabolism: 75, 63
- Pyrimidine metabolism: 48, 36
- Arginine and proline metabolism: 45, 58
- Porphyrin and chlorophyll metabolism: 31, 34
- Glyoxylate and dicarboxylate metabolism: 27, 47
- Phenylalanine, tyrosine and tryptophan biosynthesis: 27, 26
- Glycine, serine and threonine metabolism: 27, 35
- Fatty acid degradation: 24, 19
- Alanine, aspartate and glutamate metabolism: 24, 31
- Cysteine and methionine metabolism: 24, 31
- Pyruvate metabolism: 23, 36
- Aminoacyl-tRNA biosynthesis: 22, 25
- Fatty acid biosynthesis: 19, 14
- Carbon fixation pathways in prokaryotes: 19, 34
- Methane metabolism: 18, 29
- Benzoate degradation: 18, 34
- Xylene degradation: 18, 16
- Nicotinate and nicotinamide metabolism: 17, 17
- Valine, leucine and isoleucine biosynthesis: 16, 15
- Lysine degradation: 15, 18
- Valine, leucine and isoleucine degradation: 15, 13
- One carbon pool by folate: 14, 18
- Pentose phosphate pathway: 13, 14
- Glutathione metabolism: 13, 21
- Pantothenate and CoA biosynthesis: 13, 15
- Fatty acid elongation: 13, 6
- Butanoate metabolism: 13, 26
- Histidine metabolism: 13, 14
- Glycolysis / Gluconeogenesis: 12, 20
- Propanoate metabolism: 12, 19
- Riboflavin metabolism: 12, 13
- Terpenoid backbone biosynthesis: 12, 13
- Carbon fixation in photosynthetic organisms: 12, 16
- Amino sugar and nucleotide sugar metabolism: 12, 14
- Sulfur metabolism: 11, 21
- Folate biosynthesis: 10, 8
- Lysine biosynthesis: 9, 12
- Phenylalanine metabolism: 9, 13
- Vitamin B6 metabolism: 9, 7
- Citrate cycle (TCA cycle): 8, 12
- Biotin metabolism: 8, 5
- Nitrogen metabolism: 8, 9
- Ubiquinone and other terpenoid-quinone biosynthesis: 7, 9
- Tyrosine metabolism: 7, 10
- beta-Alanine metabolism: 7, 11
- Tryptophan metabolism: 7, 13
- Streptomycin biosynthesis: 6, 10
- D-Glutamine and D-glutamate metabolism: 6, 7
- Fructose and mannose metabolism: 6, 6
- Peptidoglycan biosynthesis: 6, 9
- Tropane, piperidine and pyridine alkaloid biosynthesis: 5, 5
- Aminobenzoate degradation: 5, 6
- Glycerophospholipid metabolism: 5, 5
- Phenylpropanoid biosynthesis: 4, 2
- Biosynthesis of unsaturated fatty acids: 4, 4
- Butirosin and neomycin biosynthesis: 4, 5
- Styrene degradation: 4, 7
- Polyketide sugar unit biosynthesis: 4, 6
- Glycerolipid metabolism: 4, 5
- Lipopolysaccharide biosynthesis: 4, 5
- Synthesis and degradation of ketone bodies: 4, 8
- Thiamine metabolism: 4, 4
- Pentose and glucuronate interconversions: 3, 3
- Cyanoamino acid metabolism: 3, 5
- Toluene degradation: 3, 3
- Starch and sucrose metabolism: 3, 3
- Taurine and hypotaurine metabolism: 3, 4
- Dioxin degradation: 3, 4
- Glucosinolate biosynthesis: 3, 1
- Inositol phosphate metabolism: 3, 3
- Selenocompound metabolism: 3, 2
- Ascorbate and aldarate metabolism: 2, 2
- Galactose metabolism: 2, 4
- Novobiocin biosynthesis: 2, 3
- D-Alanine metabolism: 2, 4
- Biosynthesis of type II polyketide products: 1, 2
- Caprolactam degradation: 1, 1
- Indole alkaloid biosynthesis: 1, 1
- Polycyclic aromatic hydrocarbon degradation: 1, 2
- Biosynthesis of vancomycin group antibiotics: 1, 1
- Benzoxazinoid biosynthesis: 1, 2
- Isoquinoline alkaloid biosynthesis: 1, 2
- Atrazine degradation: 1, 8
- Tetracycline biosynthesis: 1, 4
- Aflatoxin biosynthesis: 1, 4
- C5-Branched dibasic acid metabolism: 1, 4
- Chloroalkane and chloroalkene degradation: 1, 2

Biomass reaction Biomass P putida KT2440  aa DNA RNA ATP murein FA ions: 0.000223 10-Formyltetrahydrofolate [cytosol] + 0.000223 [2Fe-2S] iron-sulfur cluster [cytosol] + 0.000223 [4Fe-4S] iron-sulfur cluster [cytosol] + 0.000223 5-Methyltetrahydrofolate [cytosol] + 0.000279 Acetyl-CoA [cytosol] + 0.598267 L-Alanine [cytosol] + 0.000223 S-Adenosyl-L-methionine [cytosol] + 0.354251 L-Arginine [cytosol] + 0.158931 L-Asparagine [cytosol] + 0.284685 L-Aspartate [cytosol] + 46.9189 ATP [cytosol] + 0.000223 Biotinyl 5 AMP [cytosol] + 0.004226 Calcium [cytosol] + 0.000223 Chorismate [cytosol] + 0.004226 Chloride [cytosol] + 0.000167 Coenzyme A [cytosol] + 0.002817 Co2+ [cytosol] + 0.159783 CTP [cytosol] + 0.002817 Copper [cytosol] + 0.055652 L-Cysteine [cytosol] + 0.010804 DATP [cytosol] + 0.01721 DCTP [cytosol] + 0.017423 DGTP [cytosol] + 0.010854 DTTP [cytosol] + 0.000223 Flavin adenine dinucleotide oxidized [cytosol] + 0.00634 Fe2+ [cytosol] + 0.00634 Iron (Fe3+) [cytosol] + 0.251507 L-Glutamine [cytosol] + 0.301809 L-Glutamate [cytosol] + 0.431309 Glycine [cytosol] + 0.210704 GTP [cytosol] + 41.3974 H2O [cytosol] + 0.000223 Heme O [cytosol] + 0.126289 L-Histidine [cytosol] + 0.244551 L-Isoleucine [cytosol] + 0.158509 Potassium [cytosol] + 0.628769 L-Leucine [cytosol] + 3e-06 Lipoate (protein bound) [cytosol] + 0.180336 L-Lysine [cytosol] + 3.1e-05 Malonyl CoA [cytosol] + 0.122008 L-Methionine [cytosol] + 0.007044 Magnesium [cytosol] + 0.000223 5,10-Methylenetetrahydrofolate [cytosol] + 0.002817 Molybdate [cytosol] + 0.012699 Two disacharide linked murein units, pentapeptide crosslinked tetrapeptide (A2pm->D-ala) (middle of chain) [periplasm] + 0.003522 Sodium [cytosol] + 0.001786 Nicotinamide adenine dinucleotide [cytosol] + 4.4e-05 Nicotinamide adenine dinucleotide - reduced [cytosol] + 0.000111 Nicotinamide adenine dinucleotide phosphate [cytosol] + 0.000335 Nicotinamide adenine dinucleotide phosphate - reduced [cytosol] + 0.010567 Ammonium [cytosol] + 0.002817 Nickel [cytosol] + 0.00858 Phosphatidylethanolamine (dihexadecanoyl, n-C16:0) [cytosol] + 0.042623 Phosphatidylethanolamine (dihexadec-9enoyl, n-C16:1) [cytosol] + 0.002855 Phosphatidylethanolamine (dioctadecanoyl, n-C18:0) [cytosol] + 0.019426 Phosphatidylethanolamine (dioctadec-11-enoyl, n-C18:1) [cytosol] + 0.004743 Phosphatidylglycerol (dihexadecanoyl, n-C16:0) [cytosol] + 0.023561 Phosphatidylglycerol (dihexadec-9-enoyl, n-C16:1) [cytosol] + 0.001578 Phosphatidylglycerol (dioctadecanoyl, n-C18:0) [cytosol] + 0.010738 Phosphatidylglycerol (dioctadec-11-enoyl, n-C18:1) [cytosol] + 0.191038 L-Phenylalanine [cytosol] + 0.000223 Protoheme [cytosol] + 0.011635 Phospho 6 heptosyl 1 3 ethanolaminephosphate 2 phospho 4 heptosyl 1 5 kdo2 lipidA [cytosol] + 0.26328 L-Proline [cytosol] + 0.03327 Putrescine [cytosol] + 0.000223 Pyridoxal 5'-phosphate [cytosol] + 0.000223 Ubiquinol-8 [cytosol] + 0.000223 Riboflavin [cytosol] + 0.301274 L-Serine [cytosol] + 0.000223 Siroheme [cytosol] + 0.003522 Sulfate [cytosol] + 9.8e-05 Succinyl-CoA [cytosol] + 0.000223 5,6,7,8-Tetrahydrofolate [cytosol] + 0.256324 L-Threonine [cytosol] + 0.077592 L-Tryptophan [cytosol] + 0.135921 L-Tyrosine [cytosol] + 5.5e-05 Undecaprenyl diphosphate [cytosol] + 0.143215 UTP [cytosol] + 0.389034 L-Valine [cytosol] + 0.002817 Zinc [cytosol] => 46.7502 ADP [cytosol] + 46.7502 H+ [cytosol] + 46.7467 Phosphate [cytosol] + 0.73868 Diphosphate [cytosol]

Biomass reaction Biomass P putida KT2440  aa DNA RNA ATP murein FA ions soluble: 0.000223 10-Formyltetrahydrofolate [cytosol] + 0.000223 [2Fe-2S] iron-sulfur cluster [cytosol] + 0.000223 [4Fe-4S] iron-sulfur cluster [cytosol] + 0.000223 5-Methyltetrahydrofolate [cytosol] + 0.000279 Acetyl-CoA [cytosol] + 0.000223 Adenosylcobalamin [cytosol] + 0.598267 L-Alanine [cytosol] + 0.000223 S-Adenosyl-L-methionine [cytosol] + 0.354251 L-Arginine [cytosol] + 0.158931 L-Asparagine [cytosol] + 0.284685 L-Aspartate [cytosol] + 46.9189 ATP [cytosol] + 0.000223 Bis-molybdopterin guanine dinucleotide [cytosol] + 0.000223 Biotinyl 5 AMP [cytosol] + 0.004226 Calcium [cytosol] + 0.000223 Chorismate [cytosol] + 0.004226 Chloride [cytosol] + 1.8e-05 Cardiolipin (tetratetradecanoyl, n-C14:0) [periplasm] + 0.000578 Cardiolipin (tetrahexadecanoyl, n-C16:0) [periplasm] + 0.002873 Cardiolipin (tetrahexadec-9-enoyl, n-C16:1) [periplasm] + 0.000192 Cardiolipin (tetraoctadecanoyl, n-C18:0) [periplasm] + 0.001309 Cardiolipin (tetraoctadec-11-enoyl, n-C18:1) [periplasm] + 0.000167 Coenzyme A [cytosol] + 0.002817 Co2+ [cytosol] + 0.00041 Cyclopropane phosphatidylethanolamine (dihexadec-9,10-cyclo-anoyl, n-C16:0 cyclo) [cytosol] + 0.000226 Cyclopropane phosphatidylglycerol (dihexadec-9,10-cyclo-anoyl, n-C16:0 cyclo) [cytosol] + 0.159783 CTP [cytosol] + 0.002817 Copper [cytosol] + 0.055652 L-Cysteine [cytosol] + 0.010804 DATP [cytosol] + 0.01721 DCTP [cytosol] + 0.017423 DGTP [cytosol] + 0.010854 DTTP [cytosol] + 0.000223 Flavin adenine dinucleotide oxidized [cytosol] + 0.00634 Fe2+ [cytosol] + 0.00634 Iron (Fe3+) [cytosol] + 0.251507 L-Glutamine [cytosol] + 0.301809 L-Glutamate [cytosol] + 0.431309 Glycine [cytosol] + 0.000223 Reduced glutathione [cytosol] + 0.210704 GTP [cytosol] + 41.3974 H2O [cytosol] + 0.000223 Heme O [cytosol] + 0.126289 L-Histidine [cytosol] + 0.244551 L-Isoleucine [cytosol] + 0.158509 Potassium [cytosol] + 0.628769 L-Leucine [cytosol] + 0.000223 Lipoate (protein bound) [cytosol] + 0.008696 Lipopolysacharide LPS from P putida KT2440 [extracellular space] + 0.180336 L-Lysine [cytosol] + 3.1e-05 Malonyl CoA [cytosol] + 0.122008 L-Methionine [cytosol] + 0.007044 Magnesium [cytosol] + 0.000223 5,10-Methylenetetrahydrofolate [cytosol] + 0.002817 Manganese [cytosol] + 0.002817 Molybdate [cytosol] + 0.000223 Molybdopterin guanine dinucleotide [cytosol] + 0.001979 Two linked disacharide tripeptide murein units (uncrosslinked, middle of chain) [periplasm] + 0.000326 Two disacharide linked murein units, tripeptide crosslinked tetrapeptide (A2pm->D-ala) (middle of chain) [periplasm] + 0.007917 Two linked disacharide tetrapeptide murein units (uncrosslinked, middle of chain) [periplasm] + 0.002941 Two disacharide linked murein units, tetrapeptide corsslinked tetrapeptide (A2pm->D-ala) (middle of chain) [periplasm] + 6.6e-05 Three disacharide linked murein units (tetrapeptide crosslinked tetrapeptide (A2pm->D-ala) & tetrapeptide corsslinked tetrapeptide (A2pm->D-ala)) (middle of chain) [periplasm] + 0.003522 Sodium [cytosol] + 0.001786 Nicotinamide adenine dinucleotide [cytosol] + 4.4e-05 Nicotinamide adenine dinucleotide - reduced [cytosol] + 0.000111 Nicotinamide adenine dinucleotide phosphate [cytosol] + 0.000335 Nicotinamide adenine dinucleotide phosphate - reduced [cytosol] + 0.010567 Ammonium [cytosol] + 0.002817 Nickel [cytosol] + 0.000251 Phosphatidylethanolamine (ditetradecanoyl, n-C14:0) [cytosol] + 0.007882 Phosphatidylethanolamine (dihexadecanoyl, n-C16:0) [cytosol] + 0.039155 Phosphatidylethanolamine (dihexadec-9enoyl, n-C16:1) [cytosol] + 0.002622 Phosphatidylethanolamine (dioctadecanoyl, n-C18:0) [cytosol] + 0.017845 Phosphatidylethanolamine (dioctadec-11-enoyl, n-C18:1) [cytosol] + 0.000138 Phosphatidylglycerol (ditetradecanoyl, n-C14:0) [cytosol] + 0.004354 Phosphatidylglycerol (dihexadecanoyl, n-C16:0) [cytosol] + 0.021632 Phosphatidylglycerol (dihexadec-9-enoyl, n-C16:1) [cytosol] + 0.001449 Phosphatidylglycerol (dioctadecanoyl, n-C18:0) [cytosol] + 0.009859 Phosphatidylglycerol (dioctadec-11-enoyl, n-C18:1) [cytosol] + 0.191038 L-Phenylalanine [cytosol] + 0.000223 Protoheme [cytosol] + 0.000223 Reduced pyrroloquinoline-quinone [cytosol] + 0.26328 L-Proline [cytosol] + 0.03327 Putrescine [cytosol] + 0.000223 Pyridoxal 5'-phosphate [cytosol] + 0.000223 Pyoverdine P putida specific [extracellular space] + 0.000223 Ubiquinol-8 [cytosol] + 0.000223 Riboflavin [cytosol] + 0.301274 L-Serine [cytosol] + 0.000223 Siroheme [cytosol] + 0.003522 Sulfate [cytosol] + 9.8e-05 Succinyl-CoA [cytosol] + 0.000223 5,6,7,8-Tetrahydrofolate [cytosol] + 0.000223 Tetrahydromonapterin [cytosol] + 0.000223 Thiamine diphosphate [cytosol] + 0.256324 L-Threonine [cytosol] + 0.077592 L-Tryptophan [cytosol] + 0.135921 L-Tyrosine [cytosol] + 5.5e-05 Undecaprenyl diphosphate [cytosol] + 0.143215 UTP [cytosol] + 0.389034 L-Valine [cytosol] + 0.002817 Zinc [cytosol] => 46.7502 ADP [cytosol] + 46.7502 H+ [cytosol] + 46.7467 Phosphate [cytosol] + 0.73868 Diphosphate [cytosol]